Glycerol-3-phosphate dehydrogenase [NAD(P)+] (gpsA, PA1614); also called NAD(P)H-dependent glycerol-3-phosphate dehydrogenase

Organism: Pseudomonas aeruginosa PAO1
Location: Cytoplasm (Probable)
General function: Involved in oxidation-reduction process
Specific function: sn-glycerol 3-phosphate + NAD(P)(+) = glycerone phosphate + NAD(P)H

Metabolites
Dihydroxyacetone phosphate; Glycerol 3-phosphate; Hydrogen ion; NAD; NADH; NADP; NADPH; Ubiquinol-1; Ubiquinone-1

Gene Ontology
Component: cell part; cytoplasm; glycerol-3-phosphate dehydrogenase complex; intracellular part; macromolecular complex; protein complex
Function: binding; catalytic activity; coenzyme binding; cofactor binding; glycerol-3-phosphate dehydrogenase [NAD+] activity; NAD or NADH binding; nucleotide binding; oxidoreductase activity; oxidoreductase activity, acting on CH-OH group of donors; oxidoreductase activity, acting on the CH-OH group of donors, NAD or NADP as acceptor
Process: alcohol metabolic process; alditol metabolic process; carbohydrate metabolic process; glycerol metabolic process; glycerol-3-phosphate catabolic process; glycerol-3-phosphate metabolic process; metabolic process; oxidation reduction; polyol metabolic process; primary metabolic process; small molecule metabolic process